# PARD6A
Type: protein
Organism: Homo sapiens
Identifier: Q9NPB6
Protein name: Partitioning defective 6 homolog alpha

Curated causal relations that act on it:
- DVL2 (Segment polarity protein dishevelled homolog DVL-2) up-regulates PARD6A by binding.
  Evidence (PMID 23151663; Homo sapiens): In pcp , dvl binds to proteins such as pkc, atypical pkc (apkc), dvl-associated activator of morphogenesis 1 (daam1), dvl-associating protein with a high frequency of leu residues (daple) and partitioning defective 6 (par6), which are important for the regulation of small gtpases such as rho and rac and, consequently, the cytoskeleton and cell polarity58.
- PRKCI (Protein kinase C iota type) stabilizes PARD6A by phosphorylation at Ser345 (RGDGSGFsL).
  Evidence (PMID 23249950; Homo sapiens, HEK-293T cell): APKC associates and phosphorylates Par6 on S345. aPKC expression stabilizes Par6 protein levels. We show that the aPKC, PKCι, interacts with TGF-β receptors through Par6 and that these proteins localize to the leading edge of migrating cells. Furthermore, Par6 phosphorylation on serine 345 by TGF-β receptors is enhanced in the presence of aPKC. aPKC kinase activity, as well as an association with Par6, were found to be important for Par6 phosphorylation.
- PRKCZ (Protein kinase C zeta type) stabilizes PARD6A by phosphorylation at Ser345 (RGDGSGFsL).
  Evidence (PMID 23249950; Homo sapiens, HEK-293T cell): APKC associates and phosphorylates Par6 on S345. aPKC expression stabilizes Par6 protein levels. We show that the aPKC, PKCι, interacts with TGF-β receptors through Par6 and that these proteins localize to the leading edge of migrating cells. Furthermore, Par6 phosphorylation on serine 345 by TGF-β receptors is enhanced in the presence of aPKC. aPKC kinase activity, as well as an association with Par6, were found to be important for Par6 phosphorylation.
- TGFBR2 (TGF-beta receptor type-2) up-regulates PARD6A by phosphorylation at Ser345 (RGDGSGFsL).
  Evidence (PMID 23249950; Homo sapiens, lung cancer cell): Transforming growth factor ? (tgf-?) Has been shown to regulate cell plasticity through the phosphorylation of par6 on a conserved serine residue (s345) by the type ii tgf-? Receptor.
  Evidence (PMID 15761148; Homo sapiens, NMuMg cell): We demonstrate that Par6, a regulator of epithelial cell polarity and tight-junction assembly, interacts with TGFbeta receptors and is a substrate of the type II receptor, TbetaRII. [...] These data suggest that T_RII phosphorylates Par6 at its penultimate residue, Ser345.